dopamine degradation

Organism: Mus musculus
Source: MouseCyc (gene list; steps from MetaCyc)

Reactions in order:
1. dopamine + H2O + dioxygen => 3,4-dihydroxyphenylacetaldehyde + ammonium + hydrogen peroxide (EC 1.4.3.4; RXN6666-4)
2. 3,4-dihydroxyphenylacetaldehyde + NAD+ + H2O => 2 H+ + (3,4-dihydroxyphenyl)acetate + NADH (EC 1.2.1.3; RXN6666-5)
3. S-adenosyl-L-methionine + (3,4-dihydroxyphenyl)acetate => H+ + homovanillate + S-adenosyl-L-homocysteine (EC 2.1.1.6; RXN6666-6)
4. S-adenosyl-L-methionine + dopamine => H+ + S-adenosyl-L-homocysteine + 3-methoxytyramine (EC 2.1.1.6; RXN6666-7)
5. dopamine + 3'-phosphoadenylyl-sulfate => adenosine 3',5'-bisphosphate + H+ + dopamine 3-O-sulfate (EC 2.8.2.1; RXN6666-9)

Genes (8): Maob, Maoa, Aldh2, Aldh1a7, Comt, Comtd1, Tomt, Sult1a1

Identifier: PWY6666-2
Pathway class: Amide, Amidine, Amine, and Polyamine Degradation
Expected taxonomic range: Metazoa
References: PMID 13575440, 15317907, 9360553, 10404831, 7034733

Summary (from the reference record of this pathway):
The catecholamines dopamine, noradrenaline (norepinephrine), and adrenaline (epinephrine) function as neurotransmitters and hormones. They have important physiological regulatory roles and are involved in the development of many diseases. Their biosynthesis is shown in pathway catecholamine biosynthesis. Although the degradation of endogenous catecholamines has been well studied, many inaccuracies based on early studies still remain in the literature. For example, noradrenaline degradation has been depicted as a series of reactions, including oxidative deamination, that form 3,4-dihydroxymandelate, followed by O-methylation to form vanillylmandelate. However, different and updated pathways are shown in [PMID 15317907] and here.

Catecholamines are biosynthesized in both neuronal and non-neuronal cells, including the central nervous system, sympathetic nerves, adrenal medulla, gastrointestinal tract, and kidneys. They have previously been considered to be metabolized after their release from cells. They are now believed to be largely metabolized in the cells in which they are biosynthesized. In addition, intracellular catecholamines stored in vesicles were believed to be released extracellularly only upon stimulation. It is now thought that vesicular catecholamines are in a dynamic equilibrium with the cytoplasm. Outward leakage from vesicles is countered by active transport back into vesicles by monoamine transporters. The small amount of catecholamines remaining in the cytoplasm are a major source of metabolites. Reviewed in [PMID 15317907].

The metabolism of the transient (and toxic) aldehyde intermediate 3,4-dihydroxyphenylacetalcehyde by a dehydrogenase is dependent upon the presence (in noradrenaline and adrenaline) or absence (in dopamine) of the β-hydroxyl group. Its absence in dopamine and 3,4-dihydroxyphenylacetaldehyde favors oxidation by aldehyde dehydrogenase. Its presence on noradrenaline, adrenaline and 3,4-dihydroxyphenylglycolaldehyde favors reduction by aldehyde reductase or aldose reductase. Thus, dopamine is preferentially converted to an acid metabolite, and noradrenaline and adrenaline are preferentially converted to an alcohol metabolite. Reviewed in [PMID 15317907].

Overall, approximately half of the dopamine produced in the body is not converted to noradrenaline and is degraded to inactive metabolites (in [PMID 9360553]) (see catecholamine biosynthesis). The proportion varies as to site, with the brain being a minor source of dopamine metabolites. Dopamine and all of its metabolites are produced in mesenteric organs (gastrointestinal tract, spleen and pancreas). The major end products of dopamine metabolism, homovanillate, 3,4-dihydroxyphenylacetate, and dopamine sulfate are excreted in urine. Free dopamine is also excreted in urine in significant amounts and is thought to be formed from dihydroxyphenylalanine (DOPA) that is removed from circulation by the kidneys (in [PMID 9360553]).

The conversion of 3,4-dihydroxyphenylacetaldehyde to 3.4-dihydroxyphenylacetate by NAD-dependent aldehyde dehydrogenase has been shown in rat liver [PMID 7034733]. The O-methylation of 3,4-dihydroxyphenylacetate to form homovanillate is suggested by the use of this substrate by the rat enzyme [PMID 13575440], and the identification of these metabolites in human plasma [PMID 9360553]. 3-Methoxytyramine can potentially be deaminated and oxidized to homovanillate. Most homovanillate is produced in peripheral tissues, with only about 12% produced in brain. Dopamine and its metabolites 3,4-dihydroxyphenylacetate and 3-methoxytyramine can also be conjugated to their respective sulfates in the gastrointestinal tract, an important route for metabolism of dietary biogenic amines and peripherally produced dopamine. These sulfates are excreted in the urine [PMID 9360553, 10404831]. Reviewed in [PMID 15317907].
